Clostridium perfringens alpha toxin (CPA) drives the mobilization of immature neutrophils and triggers pathological NETosis, resulting in multi-organ injury
PMC12891852

Automatic matches of the figure's words to Homo sapiens gene names (unchecked): HMGB1, TLR4, MPO, CIT
